MNXR147337: beta-D-glucuronoside glucuronosohydrolase

Reaction: a beta-D-glucuronoside (MNXM10548) + H2O (WATER) = D-glucuronate (MNXM1105765) + Alcohol (MNXM730847)
Not balanced or not checked.
Compounds:
- a beta-D-glucuronoside (MNXM10548; chebi:83411), C6H8O7*, charge -1, SMILES [*]O[C@@H]1O[C@H](C(=O)[O-])[C@@H](O)[C@H](O)[C@H]1O
- H2O (WATER; mnx:WATER), H2O, charge 0, SMILES [H]O[H]
- D-glucuronate (MNXM1105765; chebi:58720), C6H9O7, charge -1, SMILES O=C([O-])[C@H]1OC(O)[C@H](O)[C@@H](O)[C@@H]1O
- Alcohol (MNXM730847; seedM:cpd00057), HO*, charge 0, SMILES [*]O[H]
EC numbers: 3.2.1.31 (beta-glucuronidase)

The same reaction in each source database:
- ModelSEED rxn06005 (beta-D-glucuronoside glucuronosohydrolase; R01478; beta-D-Glucuronoside glucuronosohydrolase): H2O + Glucuronide = Alcohol + Glucuronate
